A human gene variant entry

## Variations
mutations; OmimVar: 137190

## Networks
Neuroactive ligand signaling (nt06544)

## Diseases
Early infantile epileptic encephalopathy (H00606)

The variant described above: GABRB1 mutation
KEGG variant 2560v1, Homo sapiens
Type: Loss of function
Gene: GABRB1  gamma-aminobutyric acid receptor subunit beta-1 precursor

## References
Janve VS et al. Epileptic encephalopathy de novo GABRB mutations impair gamma-aminobutyric acid type A receptor function. Ann Neurol 79:806-825 (2016) doi:10.1002/ana.24631
Feng Y et al. Genetic variations in GABA metabolism and epilepsy. Seizure 101:22-29 (2022) doi:10.1016/j.seizure.2022.07.007
